ZHX3 (zinc fingers and homeoboxes 3)
Signalling relations curated in SPIKE. Organism: Homo sapiens.

Interacts with: ATXN1 (IP) [PMID 16713569]; ZHX1 (IP) [PMID 16713569]; NFYA (IP) [PMID 16713569]; ZHX2 (IP) [PMID 16713569]